benzoylaconine
Homo sapiens, Comparative Toxicogenomics Database, MeSH C047307

Interactions in context:
- ABCB1 protein results in increased transport of benzoylaconine (PMID 23200901)
- [Cyclosporine results in decreased activity of ABCB1 protein] which results in decreased transport of benzoylaconine (PMID 23200901)
- [Verapamil results in decreased activity of ABCB1 protein] which results in decreased transport of benzoylaconine (PMID 23200901)
- [verlukast results in decreased activity of ABCC2 protein] which results in decreased transport of benzoylaconine (PMID 23200901)
